BMH1 (SGD:S000000979)
GO-CAM causal activity model. Organism: Saccharomyces cerevisiae S288C.

Annotated activities:
- BMH1 has DNA replication origin binding [PMID 12167636]
- BMH1 has RNA polymerase II-specific DNA-binding transcription factor binding; input ADR1 [PMID 24142105]
- BMH1 acts in Ras protein signal transduction [PMID 9215628]
- BMH1 acts in pseudohyphal growth [PMID 9215628]
- BMH1 acts in aggresome assembly [PMID 23843611]
- BMH1 acts in negative regulation of apoptotic process [PMID 22785534]
- BMH1 acts in negative regulation of transcription by RNA polymerase II [PMID 24142105]
- BMH1 acts in DNA damage checkpoint signaling [PMID 14704161]
- BMH1 acts in ascospore formation [PMID 9215628]
- BMH1 acts in negative regulation of protein ubiquitination (part of mitotic cell cycle) [PMID 17030612]
- BMH1 acts in mitotic spindle orientation checkpoint signaling [PMID 24850890]
- BMH1 acts in signal transduction involved in filamentous growth [PMID 9215628]
- BMH1 acts in chitin biosynthetic process [PMID 17559233]
- BMH1 has phosphoserine residue binding [PMID 9822578]
Other statements:
- BMH1 (located in cytoplasm) [PMID 25409301]
- BMH1 (located in cytoplasmic stress granule) [PMID 26777405]
- BMH1 (located in nucleus) [PMID 25409301]
- BMH1 (located in plasma membrane) [PMID 16622836]